HBXIP-survivin (HBXIP-survivin(birch5))
Signalling relations curated in SPIKE. Organism: Homo sapiens.
EMBO J. 2003 Jun 2;22(11):2729-40. Survivin-HBXIP complexes, but neither survivin nor HBXIP individually, bind pro-caspase-9, preventing its recruitment to Apaf1, and thereby selectively suppressing apoptosis initiated via the mitochondria/cytochrome c pathway.

- Complex with members: LAMTOR5, BIRC5
- Downstream: HBXIP-survivin inhibits (-) apoptosome by physical interaction, acting on APAF1 [Marusawa 2003, PMID 12773388]